Possible Homo sapiens genes, matched automatically to the figure's text: TLR4, TAB1, MYD88, IRS1, IRF3, PC

Caption: Several signalling lipids, including fatty acids, fatty acid esters of hydroxy fatty acids (FAHFAs), diacylglycerol (DAG) and ceramides, regulate intracellular pathways to influence insulin resistance. a | Fatty acids regulate insulin sensitivity and inflammation. Saturated fatty acids (SFAs) activate Toll-like receptor 4 (TLR4), possibly via its co-receptor, myeloid differentiation protein 2 (MD2), which, through the adaptor proteins TIR-domain-containing adaptor-inducing interferon-β (TRIF) and myeloid differentiation primary response protein MYD88, increases the activity of pro-inflammatory transcription factors. TRIF activation promotes the nuclear translocation of interferon regulatory factor 3 (IRF3) to increase the expression of cytokines. MYD88 activation increases phosphorylation of inhibitor of nuclear factor-κB (NF-κB) kinase (IKKβ), which further phosphorylates inhibitor of NF-κB (IκB), leading to nuclear translocation of NF-κB to increase pro-inflammatory cytokine expression. MYD88 also activates Jun N-terminal kinase (JNK) to increase the activity of transcription factor activator protein 1 (AP1), thereby altering the expression of cytokines. Pro-inflammatory cytokines, through their receptors (not shown), further activate these pro-inflammatory transcription factors to establish a positive feedback loop for sustained inflammation. SFA-activated TLR4 and cytokine production impair insulin signalling through IKKβ and JNK activation, but the direct targets of IKKβ and JNK in the insulin signalling pathway remain to be identified. SFA-mediated activation of endoplasmic reticulum (ER) stress, the SRC–JNK pathway and the incorporation of SFAs into diacylglycerol (DAG) and ceramides also impair insulin signalling by inhibiting phosphorylation of the insulin receptor, insulin receptor substrate 1 (IRS1) or AKT. Polyunsaturated fatty acids (PUFAs) exert anti-inflammatory effects by activating G protein-coupled receptor 120 (GPR120), which recruits β-arrestin 2 and sequesters TAK1 binding protein 1 (TAB1) to inhibit the TAK1-mediated activation of JNK and IKKβ. PUFA, FAHFAs and resolvins may exert anti-inflammatory effects by activating G protein-coupled receptors (GPCRs) in antigen-presenting cells such as macrophages to inhibit cytokine production. The dashed lines indicate indirect effects. b | DAG and ceramide may induce insulin resistance. DAG accumulates ectopically in insulin-resistant muscle and liver. In muscle, DAG-activated protein kinase Cθ (PKCθ) promotes the phosphorylation of IRS1 on Ser1101 in mice, impairing IRS1 phosphorylation on tyrosine and attenuating insulin signalling. In liver, DAG-activated PKCε promotes phosphorylation of IR on Thr1160 to suppress insulin signalling. As a result of DAG increase, glucose uptake via insulin responsive glucose transporter 4 (GLUT4) in muscle is reduced, and glucose output via GLUT2 from liver is increased; these changes induce hyperglycaemia. Ceramides contribute to hyperglycaemia by activating protein phosphatase 2 A (PP2A), which dephosphorylates AKT, and stimulating PKCλ and PKCζ, which prevent AKT from associating with the membrane, thereby inhibiting AKT activity.
Paper: Metabolites as regulators of insulin sensitivity and metabolism. Qin Yang, et al. Nat Rev Mol Cell Biol. 2018 Oct;19(10):654-672. PMC6380503, F1
Pathway figure: Metabolites as regulators of insulin sensitivity and metabolism
